L-cystathionine cysteine-lyase
KEGG reaction R08632

Equation:
L-Cystathionine <=> L-Cysteine + 2-Aminobut-2-enoate

Compounds:
* L-Cysteine (C00097, C3H7NO2S)
* L-Cystathionine (C02291, C7H14N2O4S)
* 2-Aminobut-2-enoate (C17234, C4H7NO2)

Substrate-product pairs:
* L-Cysteine / L-Cystathionine (RC00069)
* L-Cystathionine / 2-Aminobut-2-enoate (RC02309)

Enzymes:
* cystathionine gamma-lyase (EC 4.4.1.1)

Comment:
* a part of multi-step reaction (R01001, R08632+R08637)
* subsequently R08637

Cross-references:
* RHEA: 24913
